Regulated operon: mscL
Organism: Bacillus subtilis 168
Source: DBTBS 4.1

Genes
Genes Synonyms Direction Genome position Function COG ID
mscL ywpC - 3743267..3743659 COG1970M

Operon evidence: Genome analysis; downstream gene is on the opposite strand
Reference: Presecan E, et al. (1997), Genbank Z83337

Promoters

No Data

Terminator

Terminator sequence Absolute position Position from stop codon Free energy [kcal/mol] Downstream of
AAAAAGATGCCGTTAGAAACGGCGTCTTTTTTTATCTCAAT
     >>>>>>>>>   <<<<<<<<<
3743242..3743262
5..25
-14.2
mscL
